Pathway: L-serine biosynthesis
Organism: Salmonella heidelberg (strain SL476)

Class: Amino-acid biosynthesis

Sub-pathway: L-serine from 3-phospho-D-glycerate
Step 2 of 3: Phosphoserine aminotransferase, gene serC (SeHA_C1075), UniProt B4TD37, EC 2.6.1.52
  O-phospho-L-serine + 2-oxoglutarate = 3-phosphooxypyruvate + L-glutamate [RHEA:14329]
  4-(phosphooxy)-L-threonine + 2-oxoglutarate = (R)-3-hydroxy-2-oxo-4-phosphooxybutanoate + L-glutamate [RHEA:16573]
  Cofactors: pyridoxal 5'-phosphate
  Location: Cytoplasm
  Function: Catalyzes the reversible conversion of 3-phosphohydroxypyruvate to phosphoserine and of 3-hydroxy-2-oxo-4-phosphonooxybutanoate to phosphohydroxythreonine.
  Evidence for the pathway: by sequence model
